Protoheme biosynthesis in Xylella fastidiosa (strain M12)

Class: Porphyrin-containing compound metabolism

Sub-pathway: protoheme from protoporphyrin-IX
Step 1 of 1: Ferrochelatase, gene hemH (Xfasm12_1736), UniProt B0U456, EC 4.98.1.1
  heme b + 2 H(+) = protoporphyrin IX + Fe(2+) [RHEA:22584]
  Location: Cytoplasm
  Function: Catalyzes the ferrous insertion into protoporphyrin IX.
  Evidence for the pathway: by sequence model
